Serine/threonine-protein kinase CLA4 (CLA4, YNL298W, UniProt P48562)

Organism: Saccharomyces cerevisiae S288C
EC: 2.7.11.1
General function: vacuole inheritance
Specific function: Involved in budding and cytokinesis.

Pathways
Stress-activated signalling pathways: high osmolarity 1469654356 (PW002970); Stress-activated signalling pathways: high osmolarity test 1 (PW002773); Stress-activated signalling pathways: pheromone stress test 1 (PW012843)

Gene Ontology
Function: response to pheromone; sterol import; ATP binding; nucleus; protein serine/threonine kinase activity; receptor signaling protein serine/threonine kinase activity; protein phosphorylation; regulation of exit from mitosis; septin ring organization; vacuole inheritance; cellular bud; kinase activity; fungal-type vacuole; negative regulation of gene expression; negative regulation of sterol import by negative regulation of transcription from RNA polymerase II promoter; positive regulation of protein import into nucleus